GPR63 (Homo sapiens): relations recorded in Comparative Toxicogenomics Database
This database curates links between chemicals and genes. Its gene-to-gene pairs are inferred by rule, often only because both genes are linked to the same chemical, so the cited papers may not show a direct effect.

GPR63 has its expression controlled by NOG [PMID 27188386]; PPARA [PMID 19710929].
GPR63 is affected by 17beta-estradiol [PMID 31614463]; Arsenic [PMID 25304211]; N(alpha)-methyl-L-tryptophan [PMID 31054353]; Vincristine [PMID 23649840]; aflatoxin B1 [PMID 27153756]; aristolochic acid A [PMID 33212167]; arsenite(3-) [PMID 23974009]; benzo[a]pyrene [PMID 27901495]; dorsomorphin [PMID 27188386]; doxorubicin [PMID 29803840]; ethyl methanesulfonate [PMID 23649840]; formaldehyde [PMID 23649840]; iron dichloride [PMID 35984750]; methyl methanesulfonate [PMID 23649840]; naphthoquinone [PMID 23811387]; phenylmercury acetate [PMID 26272509, 27188386]; pirinixic acid [PMID 19710929]; potassium chromate [PMID 22714537]; quercitrin [PMID 25193878]; sodium arsenite [PMID 28589171]; sunitinib [PMID 31533062]; valproic acid [PMID 28001369].